Organism: Pseudomonas aeruginosa PAO1
Source: Abasy Atlas

Activated targets (2):
- exsB (PA1712), exoenzyme S synthesis protein B: strong evidence
- exsA (PA1713), transcriptional regulator ExsA: strong evidence

Regulon: PA4853 regulon
Regulator gene: Fis family transcriptional regulator
